diacylglycerol lipase β
Class: enzyme
Family: 2-Acylglycerol ester turnover; Hydrolases & Lipases
Genes: human DAGLB; mouse Daglb; rat Daglb

Ligands:
Approved drug: orlistat (inhibitor, inhibition, selective; pIC50 7.0; human; PMID 14610053)
DH376 (inhibitor, inhibition; pIC50 8.6; human; PMID 26668358)
DO34 (inhibitor, inhibition; pIC50 8.1; human; PMID 26668358)
HT-01 (inhibitor, inhibition; human; PMID 23103940, 29901868)
KT-109 (inhibitor, inhibition; pIC50 7.4; human; PMID 23103940)
KT-109 (inhibitor, inhibition; pIC50 7.1; human; PMID 23103940)
LEI105 (inhibitor, inhibition; pIC50 8.1; human; PMID 26083464)
RHC80267 (inhibitor, inhibition, selective; human)